formate assimilation into 5,10-methylenetetrahydrofolate (MetaCyc pathway; reactions matched in BKMS-react)

- methylenetetrahydrofolate dehydrogenase (NAD+) (EC 1.5.1.15) [Homo sapiens MTHFD2L, MTHFD2; Mus musculus Mthfd2l, Mthfd2; Saccharomyces cerevisiae S288C MTD1]; methylenetetrahydrofolate dehydrogenase (NADP+) (EC 1.5.1.5) [Homo sapiens MTHFD1, MTHFD2L; Mus musculus Mthfd1, Mthfd2l; Saccharomyces cerevisiae S288C ADE3, MIS1; Escherichia coli K-12 folD; Arabidopsis thaliana FOLD1, FOLD2, FOLD3, FOLD4; Bacillus subtilis subsp. subtilis str. 168 folD]: 5,10-methylenetetrahydrofolate + NADP+ = 5,10-methenyltetrahydrofolate + NADPH + H+
   note: natural substrates
   ids: KEGG R01220; MetaCyc METHYLENETHFDEHYDROG-NADP-RXN; SABIO-RK 73; BRENDA BR36902,BS454753
- formate-tetrahydrofolate ligase (EC 6.3.4.3) [Homo sapiens MTHFD1, MTHFD1L; Mus musculus Mthfd1, Mthfd1l; Saccharomyces cerevisiae S288C ADE3, MIS1; Arabidopsis thaliana THFS]: ATP + formate + tetrahydrofolate = ADP + phosphate + 10-formyltetrahydrofolate
   note: natural substrates
   ids: KEGG R00943; MetaCyc FORMATETHFLIG-RXN; SABIO-RK 51; BRENDA BR140,BS441068
- methenyltetrahydrofolate cyclohydrolase (EC 3.5.4.9) [Homo sapiens MTHFD1, MTHFD2L, MTHFD2; Mus musculus Mthfd1, Mthfd2l, Mthfd2; Saccharomyces cerevisiae S288C ADE3, MIS1; Escherichia coli K-12 folD; Arabidopsis thaliana FOLD1, FOLD2, FOLD3, FOLD4; Bacillus subtilis subsp. subtilis str. 168 folD]: 5,10-methenyltetrahydrofolate + H2O = 10-formyltetrahydrofolate
   note: natural substrates
   ids: KEGG R01655; MetaCyc METHENYLTHFCYCLOHYDRO-RXN; SABIO-RK 74; BRENDA BR22746
Gene names in square brackets are Swiss-Prot proteins with that EC number.